Oxcarbazepine <=> 10-Hydroxycarbazepine
KEGG reaction R08321

Equation
Oxcarbazepine <=> 10-Hydroxycarbazepine

Compounds
* Oxcarbazepine (C07492, C15H12N2O2)
* 10-Hydroxycarbazepine (C07493, C15H14N2O2)

Substrate-product pairs
* Oxcarbazepine / 10-Hydroxycarbazepine (RC00234)

Pathways
* Drug metabolism - cytochrome P450 (map00982)

Comment
* unclear reaction
* incomplete reaction
